NADPH repair (prokaryotes)

Organism: Arabidopsis thaliana
Source: AraCyc PMN 17

Reaction steps:
1. NADPH + H2O => (R)-NADPHX (RXN-20456; spontaneous)
2. (R)-NADPHX => (S)-NADPHX (EC 5.1.99.6; RXN-13142)
   enzyme: pyridoxamine-phosphate oxidase, encoded by AT5G49970; evidence: PMID 17224143. Note: The cDNA encoding pyridoxine (pyridoxamine) 5'-phosphate oxidase (AtPPOX), the bifunctional enzyme catalyzing the oxidative conversion of both pyridoxamine 5'-phosphate (PMP) and pyridoxine 5'-phosphate (PNP) to pyridoxal 5'-phosphate (PLP) has been identified and partially characterized in Arabidopsis thaliana. The molecular function of the enzyme was confirmed by characterizing the recombinant protein expressed in and purified from E. coli as well as through functional complementation of a PPOX knock-out mutant of yeast [PMID 17224143].
3. NADPH + H2O => (S)-NADPHX (RXN-20457; spontaneous)
4. (S)-NADPHX + ADP => NADPH + AMP + phosphate + H+ (EC 4.2.1.136; RXN-13141)
   enzyme: ADP-dependent NAD(P)H-hydrate dehydratase, encoded by AT5G19150
   follows step 2

Genes (2): PPOX, AT5G19150

Identifier: PWY-8136
Pathway class: Generation of Precursor Metabolite and Energy
References: PMID 21994945

Summary:
NADPHX is a hydrated form of NADPH, where the hydroxyl group is attached at position 6 of the nicotinamide moiety. NAD(P)H spontaneously hydrates to both the (6S)- and (6R)- isomers. NADHX and NADPHX are inhibitors of several dehydrogenases [PMID 9851831] and it is thus important to eliminate them. This is achieved by a bifunctional enzyme. One of its activities, that of EC 4.2.1.136, converts (S)-NADPHX back to NADPH. Since both (S)-NADPHX and (R)-NADPHX are formed, but the enzyme can only dehydrate the S-form, the enzyme possesses a second activity, that of EC 5.1.99.6, which epimerizes the R form to a 60:40 ratio of S/R forms [PMID 21994945]. In eukaryotes the two activities are catalyzed by two different enzymes. The dehydratase is ATP-dependent, unlike the ADP-dependent prokaryotic enzyme (see NADH repair (eukaryotes)).
